Compound: Complement component 4d
KEGG compound C22544
Also called: C4d

## Properties
* Sequence: TLEIPGNSDP NMIPDGDFNS YVRVTASDPL DTLGSEGALS PGGVASLLRL PRGCGEQTMI YLAPTLAASR YLDKTEQWST LPPETKDHAV DLIQKGYMRI QQFRKADGSY AAWLSRDSST WLTAFVLKVL SLAQEQVGGS PEKLQETSNW LLSQQQADGS FQDPCPVLDR SMQGGLVGND ETVALTAFVT IALHHGLAVF QDEGAEPLKQ RVEASISKAN SFLGEKASAG LLGAHAAAIT AYALTLTKAP VDLLGVAHNN LMAMAQETGD NLYWGSVTGS QSNAVSPTPA PRNPSDPMPQ APALWIETTA YALLHLLLHE GKAEMADQAS AWLTRQGSFQ GGFRSTQDTV IALDALSAYW IASHTTEERG LNVTLSSTGR
* Type: Peptide
* Organism: Homo sapiens

## Pathways
* Complement and coagulation cascades (map04610)

## Networks
* Complement cascade (nt06513)

## Cross-references
* PubChem: 497619903
